Glutathione metabolism in Corynebacterium striatum
Subsystem of iCstr1054FB23 (BioModels MODEL2304270001), a genome-scale metabolic model of Corynebacterium striatum. It holds 8 reactions and 12 genes.

- Cys Gly + H2O => L-Cysteine + Glycine in the default. Alanyl aminopeptidase (cys-gly) (EC 3.4.11.1, 3.4.11.2, 3.4.11.23, 3.4.13.-, 3.4.13.18), encoded by I6I11_03005 or I6I11_04860 or I6I11_06000 or (I6I11_10540 and I6I11_11645).
- 6-Phospho-D-gluconate + NADP+ => CO2 + NADPH + D-Ribulose 5-phosphate in the default. Phosphogluconate dehydrogenase (EC 1.1.1.351, 1.1.1.44), encoded by I6I11_02610.
- Reduced glutathione + H2O => Cys Gly + L-Glutamate in the default. Glutathione hydralase (periplasmic) (EC 3.4.19.13), no gene assigned.
- Isocitrate + NADP+ <=> 2-Oxoglutarate + CO2 + NADPH in the default. Isocitrate dehydrogenase (NADP) (EC 1.1.1.42), encoded by I6I11_12135 or I6I11_12160.
- H+ + L-Ornithine => CO2 + Putrescine in the default. Ornithine Decarboxylase (EC 4.1.1.17), encoded by I6I11_11260.
- S-Adenosylmethioninamine + Putrescine => 5-Methylthioadenosine + H+ + Spermidine in the default. Spermidine synthase (EC 2.5.1.16), encoded by I6I11_09905.
- Oxidized glutathione + H+ + NADPH <=> 2 Reduced glutathione + NADP+ in the default. Glutathione oxidoreductase (EC 1.8.1.7), encoded by I6I11_04090.
- 2 Reduced glutathione + Hydrogen peroxide => Oxidized glutathione + 2 H2O in the default. Glutathione peridoxase (EC 1.11.1.9), encoded by I6I11_03725.